IL4I1 inhibition of T cell mediated immune response to tumor cell (Human)
Organism: Homo sapiens
Type: Gene Ontology causal activity model
Gene products: AHR, IL4I1

Activities:
1. L-amino-acid oxidase activity, enabled by IL4I1 [direct assay: PMID 32866000]
   L-tryptophan zwitterion => 3-(indol-3-yl)pyruvate [PMID 32818467, PMID 32866000]
   part of: L-tryptophan catabolic process (part of negative regulation of T cell mediated immune response to tumor cell) [PMID 32818467, PMID 32866000]
2. nuclear receptor activity, enabled by AHR [direct assay: PMID 32866000]
   occurs in: nucleus [PMID 32866000]
   part of: negative regulation of T cell mediated immune response to tumor cell [PMID 32818467]
   small-molecule activator (+): 3-(indol-3-yl)pyruvate